Pathway figure: The metabolic pathway in E
Paper: Engineering cell factories for producing building block chemicals for bio-polymer synthesis. Yota Tsuge, et al. Microb Cell Fact. 2016;15:19. PMC4722748, Fig. 2
Possible Homo sapiens genes, matched automatically to the figure's text: ADH6, AKR1C1, ADH7, ADH5, SPEG, FXN, CXCL1, POTED, ADH1C, ADH4, TECR, ADH1A, ADHFE1, PTCRA, TNK2, ADH1B, PTBP2

Caption: Schematic representation of the metabolic pathway in E. coli for the production of building block chemicals (d-lactic acid, succinic acid, adipic acid, putrescine, cadaverine, and phenyllactic acid) for polymer synthesis. Substrate and target chemicals are presented in green and red, respectively. Heterologous genes and lines indicating the corresponding reactions are shown in blue. The deletion, overexpression, or nucleotide substitution of the genes indicated in the metabolic pathways leads to improved production of the target chemicals. Corresponding enzymes and functions are listed in Additional file : Table S1
